# Ubiquitin E3 ligase (AHR, ARNT, DDB1, TBL3, CUL4B, RBX1)

Organism: Homo sapiens
Source: CORUM
Cell line: MCF-7 cells
Purification: anti tag coimmunoprecipitation
Reference: PMID 17392787

AHR has dual functions. Besides being a transcription factor as subunit of the AHR-ARNT complex (CORUM-ID:8842), it also possesses an intrinsic E3 ubiquitin ligase function that targets, e.g., the steroid receptors for proteasomal degradation ( PMID: 30718831). . In the CUL4B(AhR) ubiquitin E3 ligase complex, ligand-activated dioxin receptor AHR acts as a substrate-specific adaptor component that targets sex steroid receptors for degradation. Thus, experiments uncover a function for AhR as an atypical component of the ubiquitin ligase complex and demonstrate a non-genomic signalling pathway in which fat-soluble ligands regulate target-protein-selective degradation through a ubiquitin ligase complex.

Subunits (6):
- RBX1 (ring-box 1): E3 ubiquitin-protein ligase RBX1
- DDB1 (damage specific DNA binding protein 1): DNA damage-binding protein 1
- ARNT (aryl hydrocarbon receptor nuclear translocator): Aryl hydrocarbon receptor nuclear translocator
- TBL3 (transducin beta like 3): Transducin beta-like protein 3
- AHR (aryl hydrocarbon receptor): Aryl hydrocarbon receptor
- CUL4B (cullin 4B): Cullin-4B

Synonyms: CUL4AhR complex
Functions: nucleus; ubiquitin-dependent protein catabolic process; protein ubiquitination; signaling; proteasome-mediated ubiquitin-dependent protein catabolic process
Drugs: The E3 ligase function depends on ARNT availability and function. ARNT knockdown dramatically impaired the transcriptional activation properties of the ligand-activated AHR but did not affect its E3 ubiquitin ligase function (PMID: 28416634). However, we found no information about the effect of tapinarof on Ubiquitin E3 ligase (AHR, ARNT, DDB1, TBL3, CUL4B, RBX1).
